conjugal transfer pilus assembly protein TrbC
KEGG ortholog K12059
Symbol: trbC

Functional classification
- KEGG Orthology (KO) > Brite Hierarchies > Protein families: signaling and cellular processes > Secretion system
- Secretion system > Type IV secretion system > Conjugal transfer pilus assembly protein

Cross-references
- TC: 3.A.7.11.1

References
- Hamilton HL et al. Neisseria gonorrhoeae secretes chromosomal DNA via a novel type IV secretion system. Mol Microbiol 55:1704-21 (2005) doi:10.1111/j.1365-2958.2005.04521.x
